EC 1.13.11.38: 1-hydroxy-2-naphthoate 1,2-dioxygenase (BRENDA)
Reaction: 1-hydroxy-2-naphthoate + O2 = (3Z)-4-(2-carboxyphenyl)-2-oxobut-3-enoate
Class: Oxidoreductases > Acting on single donors with incorporation of molecular oxygen (oxygenases) > With incorporation of two atoms of oxygen
Synonyms: 1-H2NA dioxygenase, 1-HNDO, 1-hydroxy-2-naphthoate 1,2-dioxygenase, 1-hydroxy-2-naphthoate dioxygenase, 1-hydroxy-2-naphthoate-degrading enzyme, 1-hydroxy-2-naphthoic acid dioxygenase, 1H2NDO, Diox1, Diox2, oxygenase, 1-hydroxy-2-naphthoate di-, Sphe3 1-H2NA dioxygenase
KEGG pathways: Microbial metabolism in diverse environments; Polycyclic aromatic hydrocarbon degradation

Protein in Pseudaminobacter salicylatoxidans: studied in [Hintner 2001, Ferraroni 2012]
Natural substrates and products in Pseudaminobacter salicylatoxidans: 1-hydroxy-2-naphthoate + O2 -> (3Z)-4-(2-carboxyphenyl)-2-oxobut-3-enoate [Ferraroni 2012]
Substrates and products in Pseudaminobacter salicylatoxidans: 1-hydroxy-2-naphthoate + O2 -> ? (gentisate 1,2-dioxygenase with an extraordinary substrate range. Relative activities with salicylate, 5-aminosalicylate, 1-hydroxy-2-naphthoate, and gentisate with both preparations are about 1:10:40:120) [Hintner 2001]
Metals and ions in Pseudaminobacter salicylatoxidans: Fe2+ (salicylate 1,2-dioxygenase is an iron (II) class III ring cleaving dioxygenase) [Ferraroni 2012]
KM in Pseudaminobacter salicylatoxidans: 0.134 mM for 1-hydroxy-2-naphthoate [Hintner 2001]; 0.046 mM for 1-hydroxy-2-naphthoate (pH 8.0, temperature not specified in the publication, mutant M46V) [Ferraroni 2012]; 0.08 mM for 1-hydroxy-2-naphthoate (pH 8.0, temperature not specified in the publication, mutant A85H) [Ferraroni 2012]; 0.08 mM for 1-hydroxy-2-naphthoate (pH 8.0, temperature not specified in the publication, mutant L38Q) [Ferraroni 2012]; 0.14 mM for 1-hydroxy-2-naphthoate (pH 8.0, temperature not specified in the publication, wild-type enzyme) [Ferraroni 2012]; 0.144 mM for 1-hydroxy-2-naphthoate (pH 8.0, temperature not specified in the publication, mutant W104Y) [Ferraroni 2012]
kcat in Pseudaminobacter salicylatoxidans: 44 s-1 for 1-hydroxy-2-naphthoate [Hintner 2001]; 2.2 s-1 for 1-hydroxy-2-naphthoate (pH 8.0, temperature not specified in the publication, mutant L38Q) [Ferraroni 2012]; 3.31 s-1 for 1-hydroxy-2-naphthoate (pH 8.0, temperature not specified in the publication, mutant A85H) [Ferraroni 2012]; 4.6 s-1 for 1-hydroxy-2-naphthoate (pH 8.0, temperature not specified in the publication, mutant W104Y) [Ferraroni 2012]; 17 s-1 for 1-hydroxy-2-naphthoate (pH 8.0, temperature not specified in the publication, mutant M46V) [Ferraroni 2012]; 24 s-1 for 1-hydroxy-2-naphthoate (pH 8.0, temperature not specified in the publication, wild-type enzyme) [Ferraroni 2012]
kcat/KM in Pseudaminobacter salicylatoxidans: 27.5 mM-1 s-1 for 1-hydroxy-2-naphthoate (pH 8.0, temperature not specified in the publication, mutant L38Q) [Ferraroni 2012]; 32 mM-1 s-1 for 1-hydroxy-2-naphthoate (pH 8.0, temperature not specified in the publication, mutant W104Y) [Ferraroni 2012]; 41.4 mM-1 s-1 for 1-hydroxy-2-naphthoate (pH 8.0, temperature not specified in the publication, mutant A85H) [Ferraroni 2012]; 171 mM-1 s-1 for 1-hydroxy-2-naphthoate (pH 8.0, temperature not specified in the publication, wild-type enzyme) [Ferraroni 2012]; 369.6 mM-1 s-1 for 1-hydroxy-2-naphthoate (pH 8.0, temperature not specified in the publication, mutant M46V) [Ferraroni 2012]
Function in Pseudaminobacter salicylatoxidans: salicylate 1,2-dioxygenase shares with 1-hydroxy-2-naphthoate dioxygenase its unique ability to oxidatively cleave monohydroxylated aromatic compounds. Nevertheless salicylate 1,2-dioxygenase is more versatile with respect to 1-hydroxy-2-naphthoate dioxygenase and other known gentisate dioxygenases because it cleaves not only gentisate and1-hydroxy-2-naphthoate but also salicylate and substituted salicylates, cf. EC 1.13.11.4 [Ferraroni 2012]
Variants in Pseudaminobacter salicylatoxidans: A85H (site-directed mutagenesis, the salicylate 1,2-dioxygenase variant shows higher catalytic efficiencies toward 1-hydroxy-2-naphthoate than the wild-type enzyme and no more activity with gentisate. substitution of Ala85 with a histidine residue caused significant changes in the orientation of the loop containing this residue which is involved in the active site closing upon substrate binding. In SDO A85H this specific loop shifts away from the active site and thus opens the cavity favoring the binding of bulkier substrates. Since this loop also interacts with the N-terminal residues of the vicinal subunit, the structure and packing of the holoenzyme might be also affected.) [Ferraroni 2012]; L38Q (site-directed mutagenesis, the salicylate 1,2-dioxygenase variant shows higher catalytic efficiencies toward 1-hydroxy-2-naphthoate compared to gentisate than the wild-type enzyme) [Ferraroni 2012]; generation of a 1-hydroxy-2-naphthoate 1,2-dioxygenase by single point mutation M46V of salicylate 1,2-dioxygenase, rational design of mutants, structure comparisons, overview [Ferraroni 2012]; W104Y (site-directed mutagenesis, the salicylate 1,2-dioxygenase variant shows increased catalytic efficiencies toward 1-hydroxy-2-naphthoate compared to gentisate and to the wild-type enzyme. W104Y SDO mutant exhibits reduced reaction rates for all substrates) [Ferraroni 2012]
Subunits in Pseudaminobacter salicylatoxidans: tetramer (4 * 45000, SDS-PAGE) [Hintner 2001]
Molecular weight in Pseudaminobacter salicylatoxidans: 45000 Da (4 * 45000, SDS-PAGE) [Hintner 2001]; 185000 Da (gel filtration) [Hintner 2001]
pH optimum in Pseudaminobacter salicylatoxidans: 8 (assay at) [Ferraroni 2012]
Crystal structure in Pseudaminobacter salicylatoxidans: mutant A85H and W104Y variants and mutant W104Y with gentiate, sitting drop vapor diffusion method, 4°C, mixing of 0.001 ml of protein solution with 0.0008 ml of crystallization solution containing 8% PEG10000 and 0.1 M Tris-HCl pH 8.0, with 0.0002 ml of a 0.1 M calcium chloride solution, crystals quality is also improved using seeding techniques, X-ray diffraction structure determination and analysis at 2.5-2.7 A resolution [Ferraroni 2012]
Cloning in Pseudaminobacter salicylatoxidans: expression of His-tagged wild-type and mutant enzymes in Escherichia coli strain BL21 (DE3) [Ferraroni 2012]
Purification in Pseudaminobacter salicylatoxidans: recombinant His-tagged wild-type and mutant enzymes from Escherichia coli strain BL21 (DE3) by nickel affinity chromatography [Ferraroni 2012]
Names used in Pseudaminobacter salicylatoxidans: 1-hydroxy-2-naphthoate 1,2-dioxygenase [Ferraroni 2012]; 1H2NDO [Ferraroni 2012]

Protein in Nocardioides sp.: studied in [Iwabuchi 1997]; recombinant [Adachi 1999]; phdI (O24721) [Iwabuchi 1998]
Natural substrates and products in Nocardioides sp.: 1-hydroxy-2-naphthoate + O2 -> (3E)-4-(2-carboxyphenyl)-2-oxobut-3-enoate (enzyme is involved in degradation of phenanthrene) [Iwabuchi 1997]; 1-hydroxy-2-naphthoate + O2 -> (3E)-4-(2-carboxyphenyl)-2-oxobut-3-enoate (the enzyme is involved in degradation of phenanthrene; product: i.e. trans-2'-carboxybenzalpyruvate) [Iwabuchi 1998]
Substrates and products in Nocardioides sp.: 1-hydroxy-2-naphthoate + O2 -> (3E)-4-(2-carboxyphenyl)-2-oxobut-3-enoate [Iwabuchi 1997]; 1-hydroxy-2-naphthoate + O2 -> (3E)-4-(2-carboxyphenyl)-2-oxobut-3-enoate (product: i.e. trans-2'-carboxybenzalpyruvate. The structure of the ring cleavage product is determined upon separation by high-performance liquid chromatography at pH 2.5 by using nuclear magnetic resonance and mass spectroscopic techniques) [Adachi 1999]; 1-hydroxy-2-naphthoate + O2 -> (3E)-4-(2-carboxyphenyl)-2-oxobut-3-enoate (product: i.e. trans-2'-carboxybenzalpyruvate) [Iwabuchi 1998]; no activity with: gentisate, 3-hydroxyanthranilate, 2-hydroxy-1-naphthoate, 3-hydroxy-2-naphthoate, salicylate, m-hydroxybenzoate, p-hydroxybenzoate, and protocatechuate [Iwabuchi 1998]
Metals and ions in Nocardioides sp.: Iron (contains 1.15 mol of iron per mol of enzyme) [Iwabuchi 1997]; Fe2+ (enzyme contains 1.15 mol of Fe(II)/mol of the subunit. Fe2+ is required for the enzyme to exhibit activity) [Iwabuchi 1998]
Inhibitors (-) in Nocardioides sp.: 1,10-phenanthroline [Iwabuchi 1997]; 3-hydroxy-2-naphthoate [Iwabuchi 1997]; 3-hydroxy-2-naphthoate (competitive) [Iwabuchi 1998]; no inhibition when the concentration of the substrate 1-hydroxy-2-naphthoate is 0.01 mM and that of the tested compounds is 0.1 or 1 mM: gentisate, 3-hydroxyanthranilate, 2-hydroxy-1-naphthoate, salicylate, m-hydroxybenzoate, p-hydroxybenzoate, and protocatechuate [Iwabuchi 1998]; o-phenanthroline (0.1 mM, reactivation by incubating with FeSO4 and ascorbic acid) [Iwabuchi 1998]
Ki in Nocardioides sp.: 0.022 mM for 3-hydroxy-2-naphthoate [Iwabuchi 1997]; 0.022 mM for 3-hydroxy-2-naphthoate (pH 7.5, 25°C) [Iwabuchi 1998]
KM in Nocardioides sp.: 0.01 mM for 1-hydroxy-2-naphthoate [Iwabuchi 1997]; 0.01 mM for 1-hydroxy-2-naphthoate (pH 7.5, 25°C) [Iwabuchi 1998]
kcat in Nocardioides sp.: 114 s-1 for 1-hydroxy-2-naphthoate [Iwabuchi 1997]; 114 s-1 for 1-hydroxy-2-naphthoate (pH 7.5, 25°C) [Iwabuchi 1998]
Specific activity in Nocardioides sp.: 180 µmol/min/mg [Iwabuchi 1997]; 1567 µmol/min/mg [Adachi 1999]; 8.4 µmol/min/mg (enzyme in extract of strain KP7) [Iwabuchi 1998]; 180 µmol/min/mg (purified enzyme) [Iwabuchi 1998]
Source tissue in Nocardioides sp.: culture condition:phenanthrene-grown cell [Iwabuchi 1998]
Subunits in Nocardioides sp.: hexamer (6 * 45000, SDS-PAGE) [Iwabuchi 1997, Iwabuchi 1998]
Molecular weight in Nocardioides sp.: 45000 Da (6 * 45000, SDS-PAGE) [Iwabuchi 1997, Iwabuchi 1998]; 270000 Da (gel filtration) [Iwabuchi 1997, Iwabuchi 1998]
pH optimum in Nocardioides sp.: 7.5 [Iwabuchi 1997, Iwabuchi 1998]
Temperature optimum in Nocardioides sp.: 40 °C [Iwabuchi 1998]
Cloning in Nocardioides sp.: expression in Escherichia coli [Iwabuchi 1998]

Protein in Pseudarthrobacter phenanthrenivorans: B0BK98, B0BK99 (B0BK98: gene diox1; sp. nov., isolated from a Greek creosote-oil-polluted site, gene diox1; B0BK99: gene diox2; sp. nov., isolated from a Greek creosote-oil-polluted site, gene diox2) [Vandera 2012]
Natural substrates and products in Pseudarthrobacter phenanthrenivorans: 1-hydroxy-2-naphthoate + O2 -> (3Z)-4-(2-carboxyphenyl)-2-oxobut-3-enoate [Vandera 2012]
Substrates and products in Pseudarthrobacter phenanthrenivorans: no activity with 3-hydroxy-2-naphthoic acid [Vandera 2012]
Metals and ions in Pseudarthrobacter phenanthrenivorans: Fe2+ (Sphe3 1-H2NA dioxygenase is iron-dependent) [Vandera 2012]
Inhibitors (-) in Pseudarthrobacter phenanthrenivorans: o-phenanthroline (inhibits at 0.01 mM, addition of 0.1 mM FeSO4 restores the enzyme activity; inhibits at 0.01 mM, addition of 0.1 mM FeSO4 restores the enzyme activity) [Vandera 2012]
KM in Pseudarthrobacter phenanthrenivorans: Michaelis-Menten kinetics [Vandera 2012]
Function in Pseudarthrobacter phenanthrenivorans: evolution (occurrence of two diox1 and diox2 homologues in the Sphe3 genome implies that a replicative transposition event has contributed to the evolution of 1-H2NA dioxygenase in Arthrobacter phenanthrenivorans) [Vandera 2012]; metabolism (the enzyme catalyzes a step in phenanthrene degradation, overview) [Vandera 2012]
Expression in Pseudarthrobacter phenanthrenivorans: down-regulated (gene diox1 is subject to carbon catabolite repression) [Vandera 2012]; down-regulated (gene diox2 is subject to carbon catabolite repression) [Vandera 2012]; up-regulated (gene diox1 is induced by the presence of phenanthrene used as a sole carbon and energy source) [Vandera 2012]; up-regulated (gene diox2 is induced by the presence of phenanthrene used as a sole carbon and energy source) [Vandera 2012]
Source tissue in Pseudarthrobacter phenanthrenivorans: strain Sphe3 grows on 2-carboxybenzaldehyde, protocatechuate, and phthalate as sole carbon sources, all intermediates of phenanthrene degradation via the phthalate pathway, whereas no growth is observed on salicylic acid [Vandera 2012]
Subunits in Pseudarthrobacter phenanthrenivorans: x * 42000, recombinant Diox1, x * 45000, native enzyme, SDS-PAGE [Vandera 2012]; x * 42000, recombinant Diox2, x * 45000, native enzyme, SDS-PAGE [Vandera 2012]
Molecular weight in Pseudarthrobacter phenanthrenivorans: 42000 Da (x * 42000, recombinant Diox1, x * 45000, native enzyme, SDS-PAGE) [Vandera 2012]; 42000 Da (x * 42000, recombinant Diox2, x * 45000, native enzyme, SDS-PAGE) [Vandera 2012]; 45000 Da (x * 42000, recombinant Diox1, x * 45000, native enzyme, SDS-PAGE) [Vandera 2012]; 45000 Da (x * 42000, recombinant Diox2, x * 45000, native enzyme, SDS-PAGE) [Vandera 2012]; 180000 Da (gel filtration) [Vandera 2012]
pH optimum in Pseudarthrobacter phenanthrenivorans: 8.5 [Vandera 2012]
Temperature optimum in Pseudarthrobacter phenanthrenivorans: 40 °C [Vandera 2012]
Storage in Pseudarthrobacter phenanthrenivorans: 4°C, purified enzyme, 1 mM DTT, 48 h, stable [Vandera 2012]
Cloning in Pseudarthrobacter phenanthrenivorans: gene diox1, gene diox1 is found on an indigenous Sphe3 plasmid, DNA and amino acid sequence determination and analysis, genetic organization, sequence comparisons and phylogenetic tree. The relative RNA transcription level of the chromosomal (diox2) gene is significantly higher than that of its plasmid (diox1) homol, overexpression in Escherichia coli [Vandera 2012]; gene diox2, diox2 is located on the chromosome, DNA and amino acid sequence determination and analysis, genetic organization, sequence comparisons and phylogenetic tree. The relative RNA transcription level of the chromosomal (diox2) gene is significantly higher than that of its plasmid (diox1) homol, overexpression in Escherichia coli [Vandera 2012]
Purification in Pseudarthrobacter phenanthrenivorans: native enzyme by anion exchange and hydrophobic interaction chromatography, and gel filtration [Vandera 2012]
Names used in Pseudarthrobacter phenanthrenivorans: 1-H2NA dioxygenase [Vandera 2012]; 1-hydroxy-2-naphthoate dioxygenase [Vandera 2012]; 1-hydroxy-2-naphthoic acid dioxygenase [Vandera 2012]; Diox1 [Vandera 2012]; Diox2 [Vandera 2012]; Sphe3 1-H2NA dioxygenase [Vandera 2012]

Protein in Pseudomonas sp.: studied in [Deveryshetty 2009]
Natural substrates and products in Pseudomonas sp.: 1-hydroxy-2-naphthoic acid + O2 -> 2-carboxybenzylpyruvic acid [Deveryshetty 2009]; 1-hydroxy-2-naphthoic acid dioxygenase shows no activity with gentisic acid, salicylic acid and other hydroxynaphthoic acids [Deveryshetty 2009]; Pseudomonas sp. strain PPD can metabolize phenanthrene as the sole source of carbon and energy via the phthalic acid route [Deveryshetty 2009]
Substrates and products in Pseudomonas sp.: 1-hydroxy-2-naphthoate + O2 <=> (3Z)-4-(2-carboxyphenyl)-2-oxobut-3-enoate [Deveryshetty 2009]
Metals and ions in Pseudomonas sp.: Fe2+ [Deveryshetty 2009]
Inhibitors (-) in Pseudomonas sp.: 1-hydroxy-2-naphthoic acid (substrate inhibition) [Deveryshetty 2009]; 3-Hydroxy-2-naphthoic acid (competitive inhibition) [Deveryshetty 2009]
Ki in Pseudomonas sp.: 0.024 mM for 3-Hydroxy-2-naphthoic acid (competitive inhibition) [Deveryshetty 2009]; 0.116 mM for 1-hydroxy-2-naphthoic acid (substrate inhibition) [Deveryshetty 2009]
KM in Pseudomonas sp.: 0.0135 mM for 1-hydroxy-2-naphthoate [Deveryshetty 2009]
kcat in Pseudomonas sp.: 70.4 s-1 for 1-hydroxy-2-naphthoate [Deveryshetty 2009]
kcat/KM in Pseudomonas sp.: 5185 mM-1 s-1 for 2-Hydroxy-1-naphthoic acid [Deveryshetty 2009]
Specific activity in Pseudomonas sp.: 4.9 µmol/min/mg (cell-free extract) [Deveryshetty 2009]; 11.2 µmol/min/mg (heat treatment (60°C)) [Deveryshetty 2009]; 29 µmol/min/mg (anion-exchange chromatography) [Deveryshetty 2009]; 53 µmol/min/mg (3-H2NA-affinity chromatography) [Deveryshetty 2009]; 61.5 µmol/min/mg (after all purification steps from Pseudomonas sp. PPD cells grown on phenanthrene) [Deveryshetty 2009]
Function in Pseudomonas sp.: metabolism (metabolic pathway for degradation of phenanthrene in Pseudomonas sp. strain PPD) [Deveryshetty 2009]
Source tissue in Pseudomonas sp.: culture condition:phenanthrene-grown cell [Deveryshetty 2009]
Subunits in Pseudomonas sp.: tetramer (SDS-PAGE under denaturing conditions, 4 * 39000) [Deveryshetty 2009]
Molecular weight in Pseudomonas sp.: 39000 Da (SDS-PAGE under denaturing conditions, 4 * 39000) [Deveryshetty 2009]; 160000 Da (Sephacryl S-200-HR gel-filtration chromatography; SDS-PAGE under denaturing conditions, homotetramer, subunit molecular mass of about 39000) [Deveryshetty 2009]
pH optimum in Pseudomonas sp.: 7.5 [Deveryshetty 2009]
pH range in Pseudomonas sp.: 6-9 [Deveryshetty 2009]
Thermal stability in Pseudomonas sp.: 60 °C (heat stability for 20 min at 60°C) [Deveryshetty 2009]
Stability in Pseudomonas sp.: the enzyme is very unstable in the cell-free extract and requires Fe(II) (0.1 mM), DTT (2 mM) and ethanol (10%) for stability [Deveryshetty 2009]
Purification in Pseudomonas sp.: to homogeneity using a 3-hydroxy-2-naphthoic acid (3-H2NA)-affinity matrix, DEAE-anion-exchange chromatography [Deveryshetty 2009]
Names used in Pseudomonas sp.: 1-HNDO [Deveryshetty 2009]; 1-hydroxy-2-naphthoic acid dioxygenase [Deveryshetty 2009]

Protein in Nocardioides sp. KP7: studied in [Iwabuchi 1997]; recombinant [Adachi 1999]; phdI (O24721) [Iwabuchi 1998]
Natural substrates and products in Nocardioides sp. KP7: 1-hydroxy-2-naphthoate + O2 -> (3E)-4-(2-carboxyphenyl)-2-oxobut-3-enoate (enzyme is involved in degradation of phenanthrene) [Iwabuchi 1997]; 1-hydroxy-2-naphthoate + O2 -> (3E)-4-(2-carboxyphenyl)-2-oxobut-3-enoate (the enzyme is involved in degradation of phenanthrene; product: i.e. trans-2'-carboxybenzalpyruvate) [Iwabuchi 1998]
Substrates and products in Nocardioides sp. KP7: 1-hydroxy-2-naphthoate + O2 -> (3E)-4-(2-carboxyphenyl)-2-oxobut-3-enoate [Iwabuchi 1997]; 1-hydroxy-2-naphthoate + O2 -> (3E)-4-(2-carboxyphenyl)-2-oxobut-3-enoate (product: i.e. trans-2'-carboxybenzalpyruvate. The structure of the ring cleavage product is determined upon separation by high-performance liquid chromatography at pH 2.5 by using nuclear magnetic resonance and mass spectroscopic techniques) [Adachi 1999]; 1-hydroxy-2-naphthoate + O2 -> (3E)-4-(2-carboxyphenyl)-2-oxobut-3-enoate (product: i.e. trans-2'-carboxybenzalpyruvate) [Iwabuchi 1998]; no activity with: gentisate, 3-hydroxyanthranilate, 2-hydroxy-1-naphthoate, 3-hydroxy-2-naphthoate, salicylate, m-hydroxybenzoate, p-hydroxybenzoate, and protocatechuate [Iwabuchi 1998]

Protein in Gram-negative coccus: isolated from soil and able to grow on phenanthrene as sole source of carbon and energy [Barnsley 1983]
Substrates and products in Gram-negative coccus: 1-hydroxy-2-naphthoate + O2 -> (3E)-4-(2-carboxyphenyl)-2-oxobut-3-enoate [Barnsley 1983]
Metals and ions in Gram-negative coccus: Fe2+ (activation) [Barnsley 1983]
Inhibitors (-) in Gram-negative coccus: Fe3+ [Barnsley 1983]
Thermal stability in Gram-negative coccus: 24 h, 90% loss of activity [Barnsley 1983]
Stability in Gram-negative coccus: no stabilization by ethanol, acetone or glycerol up to 10% v/v [Barnsley 1983]
Purification in Gram-negative coccus: strain B156, isolated from soil and able to grow on phenanthrene as sole source of carbon and energy, partial purification [Barnsley 1983]

Protein in Pseudaminobacter salicylatoxidans BN12: studied in [Hintner 2001, Ferraroni 2012]
Natural substrates and products in Pseudaminobacter salicylatoxidans BN12: 1-hydroxy-2-naphthoate + O2 -> (3Z)-4-(2-carboxyphenyl)-2-oxobut-3-enoate [Ferraroni 2012]
Substrates and products in Pseudaminobacter salicylatoxidans BN12: 1-hydroxy-2-naphthoate + O2 -> ? (gentisate 1,2-dioxygenase with an extraordinary substrate range. Relative activities with salicylate, 5-aminosalicylate, 1-hydroxy-2-naphthoate, and gentisate with both preparations are about 1:10:40:120) [Hintner 2001]

Protein in Pseudarthrobacter phenanthrenivorans Sphe3: B0BK98, B0BK99 (B0BK98: gene diox1; sp. nov., isolated from a Greek creosote-oil-polluted site, gene diox1; B0BK99: gene diox2; sp. nov., isolated from a Greek creosote-oil-polluted site, gene diox2) [Vandera 2012]
Natural substrates and products in Pseudarthrobacter phenanthrenivorans Sphe3: 1-hydroxy-2-naphthoate + O2 -> (3Z)-4-(2-carboxyphenyl)-2-oxobut-3-enoate [Vandera 2012]
Substrates and products in Pseudarthrobacter phenanthrenivorans Sphe3: no activity with 3-hydroxy-2-naphthoic acid [Vandera 2012]

Protein in Gram-negative coccus B156: isolated from soil and able to grow on phenanthrene as sole source of carbon and energy [Barnsley 1983]
Substrates and products in Gram-negative coccus B156: 1-hydroxy-2-naphthoate + O2 -> (3E)-4-(2-carboxyphenyl)-2-oxobut-3-enoate [Barnsley 1983]

References:
[Iwabuchi 1997] Iwabuchi, T.; Harayama, S. Biochemical and genetic characterization of 2-carboxybenzaldehyde dehydrogenase, an enzyme involved in phenanthrene degradation by Nocardioides sp. strain KP7 (1997), J. Bacteriol., 179, 6488-6494.
[Barnsley 1983] Barnsley, E.A. Phthalate pathway of phenanthrene metabolism: formation of 2-carboxybenzalpyruvate (1983), J. Bacteriol., 154, 113-117.
[Adachi 1999] Adachi, K.; Iwabuchi, T.; Sano, H.; Harayama, S. Structure of the ring cleavage product of 1-hydroxy-2-naphthoate, an intermediate of the phenanthrene-degradative pathway of Nocardioides sp. strain KP7 (1999), J. Bacteriol., 181, 757-763.
[Hintner 2001] Hintner, J.P.; Lechner, C.; Riegert, U.; Kuhm, A.E.; Storm, T.; Reemtsma, T.; Stolz, A. Direct ring fission of salicylate by a salicylate 1,2-dioxygenase activity from Pseudaminobacter salicylatoxidans (2001), J. Bacteriol., 183, 6936-6942.
[Iwabuchi 1998] Iwabuchi, T.; Harayama, S. Biochemical and molecular characterization of 1-hydroxy-2-naphthoate dioxygenase from Nocardioides sp. KP7 (1998), J. Biol. Chem., 273, 8332-8336.
[Deveryshetty 2009] Deveryshetty, J.; Phale, P.S. Biodegradation of phenanthrene by Pseudomonas sp. strain PPD: purification and characterization of 1-hydroxy-2-naphthoic acid dioxygenase (2009), Microbiology, 155, 3083-3091.
[Vandera 2012] Vandera, E.; Kavakiotis, K.; Kallimanis, A.; Kyrpides, N.C.; Drainas, C.; Koukkou, A.I. Heterologous expression and characterization of two 1-hydroxy-2-naphthoic acid dioxygenases from Arthrobacter phenanthrenivorans (2012), Appl. Environ. Microbiol., 78, 621-627.
[Ferraroni 2012] Ferraroni, M.; Steimer, L.; Matera, I.; Buerger, S.; Scozzafava, A.; Stolz, A.; Briganti, F. The generation of a 1-hydroxy-2-naphthoate 1,2-dioxygenase by single point mutations of salicylate 1,2-dioxygenase - rational design of mutants and the crystal structures of the A85H and W104Y variants (2012), J. Struct. Biol., 180, 563-571.